One subsystem of OptFlux repository model iAbaylyiV4, a genome-scale metabolic model of Acinetobacter baylyi ADP1: 18 reactions and 20 genes.
The model file names no subsystems; reactions are grouped by the subsystem or pathway that their identifiers have in BiGG, VMH, KEGG or MetaCyc, so a group may be only a fragment of its pathway.

1. methionine--trna ligase
   l-methionine + methionine trna + atp => amp + charged methionine trna + pyrophosphate  (cytosol)
   Genes: metG [ACIAD0768]

2. tryptophan--trna ligase
   tryptophan trna + l-tryptophan + atp => charged tryptophan trna + amp + pyrophosphate  (cytosol)
   Genes: trpS [ACIAD2871]

3. glutamine--trna ligase
   glutamine trna + l-glutamine + atp => amp + charged glutamine trna + pyrophosphate  (cytosol)
   Genes: ACIAD_RS08840 [ACIAD1920]

4. proline--trna ligase
   l-proline + proline trna + atp => amp + charged proline trna + pyrophosphate  (cytosol)
   Genes: ACIAD_RS03585 [ACIAD0782]

5. glycine--trna ligase
   glycine trna + glycine + atp => amp + pyrophosphate + charged glycine trna  (cytosol)
   Genes: glyQ [ACIAD3268] and glyS [ACIAD3269]

6. histidine--trna ligase
   l-histidine + histidine trna + atp => amp + charged histidine trna + pyrophosphate  (cytosol)
   Genes: hisS [ACIAD0562]

7. arginine--trna ligase
   l-arginine + arginine trna + atp => amp + pyrophosphate + charged arginine trna  (cytosol)
   Genes: argS [ACIAD0164]

8. lysine--trna ligase
   lysine trna + l-lysine + atp => charged lysine trna + amp + pyrophosphate  (cytosol)
   Genes: lysS [ACIAD1069]

9. aspartate--trna ligase
   aspartate trna + l-aspartate + atp => amp + charged aspartate trna + pyrophosphate  (cytosol)
   Genes: aspS [ACIAD0609]

10. valine--trna ligase
   l-valine + valine trna + atp => amp + charged valine trna + pyrophosphate  (cytosol)
   Genes: ACIAD_RS13325 [ACIAD2950]

11. alanine--trna ligase
   l-alanine + atp + alanine trna => amp + pyrophosphate + charged alanine trna  (cytosol)
   Genes: alaS [ACIAD1253]

12. serine--trna ligase
   l-serine + serine trna + atp => amp + pyrophosphate + charged serine trna  (cytosol)
   Genes: serS [ACIAD2935]

13. tyrosine--trna ligase
   l-tyrosine + tyrosine trna + atp => amp + charged tyrosine trna + pyrophosphate  (cytosol)
   Genes: tyrS [ACIAD0013]

14. leucine--trna ligase
   leucine-trna + l-leucine + atp => amp + pyrophosphate + charged leucine trna  (cytosol)
   Genes: leuS [ACIAD3106]

15. phenylalanine--trna ligase
   l-phenylalanine + phenylalanine trna + atp => amp + charged phenylalanine trna + pyrophosphate  (cytosol)
   Genes: pheT [ACIAD3041] and pheS [ACIAD3042]

16. cysteine--trna ligase
   cysteine trna + l-cysteine + atp => amp + pyrophosphate + charged cysteine trna  (cytosol)
   Genes: cysS [ACIAD1481]

17. isoleucine--trna ligase
   isoleucine trna + l-iso-leucine + atp => charged isoleucine trna + amp + pyrophosphate  (cytosol)
   Genes: ileS [ACIAD0022]

18. threonine--trna ligase
   atp + l-threonine + threonine trna => amp + pyrophosphate + charged threonine trna  (cytosol)
   Genes: thrS [ACIAD3055]

Subsystem: tRNA charging